EC 3.1.1.95: aclacinomycin methylesterase

Reaction catalysed:
- aclacinomycin T + H2O = 15-demethylaclacinomycin T + methanol
Other names: aclacinomycin methyl esterase
Comments:
- The enzyme is involved in the modification of the aklavinone skeleton in the biosynthesis of anthracyclines in Streptomyces species.
Class: Hydrolases (EC 3.-.-.-) > Acting on ester bonds (EC 3.1.-.-) > Carboxylic ester hydrolases (EC 3.1.1.-)
Rhea reactions: aclacinomycin T + H2O = 15-demethylaclacinomycin T + methanol (RHEA:37891)
Pathways recorded on its proteins:
- Antibiotic biosynthesis; aclacinomycin biosynthesis (1)

Swiss-Prot proteins (1 in 1 organisms):
- Streptomyces purpurascens: rdmC (Q54528)
